# beta-Eucaine
KEGG compound C14167

[Properties]
* Formula: C15H21NO2
* Exact mass: 247.1572
* Mol weight: 247.33

[Pathways]
* Local analgesics (map07015)

[Comment]
* alpha-Eucaine

[Cross-references]
* CAS: 500-34-5
* PubChem: 7846979
* ChEBI: 35068
* J-GLOBAL: J6.188C
